# Photoreceptor cells
Organism: Homo sapiens
Source: PanglaoDB, cell type

Members (55):
ADAMTS5, B3GALT2, CABP5, CACNA2D3, CACNA2D4, CCDC136, CHGA, CNTN4, CNTNAP2, CPLX3, CRX, FRMD3, GABRA1, GABRG2, GLS, GNB3, GNG13, GPR179, GRM6, HSPA12A, ISL1, KCNMA1, LIN7A, LRTM1, NDNF, NEUROD4, NLK, NR2E3, NRL, NTNG1, OTX2, P28651, PCBP3, PCP2, PDC, PDE6G, PRKCA, PROX1, Q8BG89, QPCT, RCVRN, RD3L, RHO, RNF152, RNPC3, ROM1, SAG, SEBOX, STRIP2, STX3
SYNE1, TPBG, TRNP1, VSTM2B, VSX2